Ortholog: integrin beta 4
KEGG ortholog K06525
Symbol: ITGB4, CD104

Pathways:
* PI3K-Akt signaling pathway (map04151)
* Cornified envelope formation (map04382)
* Focal adhesion (map04510)
* ECM-receptor interaction (map04512)
* Integrin signaling (map04518)
* Regulation of actin cytoskeleton (map04810)
* Cytoskeleton in muscle cells (map04820)
* Human papillomavirus infection (map05165)
* Hypertrophic cardiomyopathy (map05410)
* Arrhythmogenic right ventricular cardiomyopathy (map05412)
* Dilated cardiomyopathy (map05414)

Diseases:
* Epidermolysis bullosa, junctional (H00586)

Functional classification:
* KEGG Orthology (KO) > Brite Hierarchies > Protein families: signaling and cellular processes > Exosome
* KEGG Orthology (KO) > Brite Hierarchies > Protein families: signaling and cellular processes > Cell adhesion molecules
* KEGG Orthology (KO) > Brite Hierarchies > Protein families: signaling and cellular processes > CD molecules
* Exosome > Exosomal proteins > Exosomal proteins of colorectal cancer cells
* Exosome > Exosomal proteins > Exosomal proteins of bladder cancer cells
* Cell adhesion molecules > Integrins > Integrin beta subunits
* CD molecules > Proteins

Genes in model organisms:
* Homo sapiens (human): ITGB4
* Mus musculus (house mouse): Itgb4
* Rattus norvegicus (rat): Itgb4
* Danio rerio (zebrafish): itgb4

Cross-references:
* TC: 9.B.87.1

References:
* Suzuki S and Naitoh Y. Amino acid sequence of a novel integrin beta 4 subunit and primary expression of the mRNA in epithelial cells. EMBO J 9:757-63 (1990) PMID:2311577
* Koster J et al. Analysis of the interactions between BP180, BP230, plectin and the integrin alpha6beta4 important for hemidesmosome assembly. J Cell Sci 116:387-99 (2003) doi:10.1242/jcs.00241
